Diabetic Angiopathies
Organism: Homo sapiens
Source: DisGeNet, disease

Members (16):
1. ADCY3, ADCY8, AGER, ALB, ASS1, CASP3, CREM, FASLG, HMOX1, HP, MTHFR, NOS3, RELA, SERPINF1, THBS1, THBS2